heparan sulfate degradation

Organisms with evidence: Pedobacter heparinus
Source: MetaCyc
The source copy stores no step order; order and directions below are inferred from shared metabolites.

Identifier: PWY-7651
Pathway class: Glycosaminoglycan Degradation
Expected taxonomic range: Bacteria

Reactions in order:
1. heparan sulfate => 4-deoxy-β-L-erythro-hex-4-enopyranuronosyl-(1,4)-D-N-sulfoglucosamine (EC 4.2.2.8; 4.2.2.8-RXN)
   enzyme: heparan sulfate lyase [Pedobacter heparinus], encoded by hepC (Phep_3797), hepB (Phep_2408); located in periplasm (sensu Gram-negative Bacteria)
2. 4-deoxy-β-L-erythro-hex-4-enopyranuronosyl-(1,4)-D-N-sulfoglucosamine + H2O => 4-deoxy-L-threo-hex-4-enopyranuronate + N-sulfo-D-glucosamine (EC 3.2.1.56; RXN-16509)
   enzyme: 4-deoxy-β-L-erythro-hex-4-enopyranuronosyl-(1,4)-D-N-sulfoglucosamine hydrolase [Pedobacter heparinus], encoded by Phep_2830 (C6Y1N7)
3. N-sulfo-D-glucosamine + H2O => D-glucosamine + sulfate (EC 3.10.1.1; N-SULFOGLUCOSAMINE-SULFOHYDROLASE-RXN)
   enzyme: N-sulfoglucosamine sulfohydrolase, gene not recorded; cofactors: Ca2+; activated by Mg2+

Genes (3): hepC, hepB, Phep_2830
